Possible Homo sapiens genes, matched automatically to the figure's text: TLR4, MSC, TLR3, IRF3

Caption: Poly(I:C)-toll-like receptor 3 signaling pathway and polarization of mesenchymal stem cells. A: Poly(I:C)-induced toll-like receptor 3(TLR3) signaling pathway. TLR3 recognizes dsRNA analog poly(I:C) in the endosomes and initiates signaling by TRIF, leading to activation of IRF3 and induction of IFN-β. TRIF-dependent signaling pathway also induces activation of MAPKs and AP-1, and culminates in the production of inflammatory cytokines, such as IL-6 and TNF-α; B: Polarization of MSCs into MSC1 (M1 type with a proinflammatory response) and MSC2 cells (M2 type with an anti-inflammatory response) as a result of activation of TLR3 and TLR4 respectively. Poly(I:C): polyinosinic–polycytidylic acid; dsRNA: Double-stranded RNA; TLR3: Toll-like receptor 3; TLR4: Toll-like receptor 4; TRIF: Toll–IL-1 receptor domain-containing adaptor inducing IFN-β; IRF3: Interferon regulatory factor 3; MAPKs: Mitogen-activated protein kinases; AP1: Activator protein 1; IFN-β: Interferon β; IL-6: Interleukin 6; TNF-α: Tumor necrosis factor α; LPS: Lipopolysaccharide.
Paper: Rational use of mesenchymal stem cells in the treatment of autism spectrum disorders. Qiang Liu, et al. World J Stem Cells. 2019 Feb 26;11(2):55-72. PMC6397804, Figure 2
Pathway figure: Poly(I:C)-toll-like receptor 3 signaling pathway and polarization of mesenchymal stem cells
